MNXR202100: reaction in the MetaNetX namespace

Reaction: PMF [side 1] + a 1-O-(1Z-alkenyl)-sn-glycero-3-phosphocholine [side 1] = PMF [side 2] + a 1-O-(1Z-alkenyl)-sn-glycero-3-phosphocholine [side 2]
Mass and charge balanced. Transport between compartments.
Compounds:
- PMF (MNXM01; mnx:PMF), H, charge 1, SMILES [H+]
- a 1-O-(1Z-alkenyl)-sn-glycero-3-phosphocholine (MNXM1107884; chebi:77287), C10H21NO6P*, charge 0, SMILES [*]/C=C\OC[C@@H](O)COP(=O)([O-])OCC[N+](C)(C)C

The same reaction in each source database:
- Rhea 74447: a 1-O-(1Z-alkenyl)-sn-glycero-3-phosphocholine(out) + H(+)(out) = a 1-O-(1Z-alkenyl)-sn-glycero-3-phosphocholine(in) + H(+)(in)
